ribitol degradation I (MetaCyc pathway; reactions matched in BKMS-react)

1. ribitol + NAD+ = D-ribulose + NADH + H+
   enzyme: apiose 1-reductase (EC 1.1.1.114); L-iditol 2-dehydrogenase (EC 1.1.1.14) [Homo sapiens SORD; Mus musculus Sord; Bacillus subtilis subsp. subtilis str. 168 gutB]; D-arabinitol dehydrogenase (NADP+) (EC 1.1.1.287); ribitol 2-dehydrogenase (EC 1.1.1.56) [Homo sapiens SORD; Arabidopsis thaliana SDH]; D-xylulose reductase (EC 1.1.1.9) [Homo sapiens SORD; Mus musculus Sord; Saccharomyces cerevisiae S288C SOR1, SOR2, XYL2; Arabidopsis thaliana SDH; Bacillus subtilis subsp. subtilis str. 168 gutB]
   note: natural substrates
   ids: KEGG R01895; MetaCyc RIBITOL-2-DEHYDROGENASE-RXN; SABIO-RK 1953; BRENDA BR29319
2. ATP + D-ribulose = ADP + D-ribulose 5-phosphate
   enzyme: ribulokinase (EC 2.7.1.16) [Escherichia coli K-12 araB; Bacillus subtilis subsp. subtilis str. 168 araB]; D-ribulokinase (EC 2.7.1.47) [Homo sapiens FGGY; Mus musculus Fggy; Saccharomyces cerevisiae S288C YDR109C; Arabidopsis thaliana XK1]
   note: natural substrates
   ids: KEGG R01526; MetaCyc D-RIBULOKIN-RXN; BRENDA BR47781
Gene names in square brackets are Swiss-Prot proteins with that EC number.